The 7 TMS pH Sensor Rim21/PalH (Rim21/PalH) Family (TC 9.B.213)

Transporter Classification Database family. Class 9: Incompletely Characterized Transport Systems; subclass 9.B: Putative transport proteins.

External alkalization activates the Rim101 pathway in Saccharomyces cerevisiae. In this pathway, three integral membrane proteins, Rim21, Dfg16, and Rim9, are components of the pH sensor machinery. Obara et al. 2012 investigated the localization, physical interaction, and interrelationship of Rim21, Dfg16, and Rim9 and showed they form a complex in the plasma membrane in a patchy and mutually dependent manner. The Rim21 level was significantly decreased in dfg16Δ and rim9Δ cells. Upon external alkalization, the proteins were internalized and degraded. The transient degradation of Rim21 completely suppressed the Rim101 pathway but degradation of Dfg16 or Rim9 did not. Thius, Rim21 is the pH sensor protein and that Dfg16 and Rim9 play auxiliary roles by maintaining the level of Rim21 and assisting in its plasma membrane localization. Without external alkalization, the Rim101 pathway was activated in a Rim21-dependent manner by either protonophore treatment or depletion of phosphatidylserine in the inner leaflet of the plasma membrane, both of which caused plasma membrane depolarization like external alkalization. Therefore, plasma membrane depolarization seems to be one of the key signals for the pH sensor molecule Rim21 (Obara et al. 2012). The C-terminal domain senses phospholipid asymmetry in the plasma membrane (Nishino et al. 2015). Plasma membrane (PM) lipid asymmetry and external alkalization are sensed by Rim21, which functions in the Rim101 pathway. Rim101 signaling is initiated at the PM by the recruitment of the Rim101 signaling complex. The PM physically associates with the cortical endoplasmic reticulum (ER) to form ER-PM contact sites, where several signaling events, lipid exchange, and ion transport take place. The Rim101 pathway is important for the adaptation to ER stress by compensating for alternations in PM lipid asymmetry induced by ER stress (Obara and Kihara 2016). The Rim21 protein in S. cerevisiae is called the PalH protein in Aspergillus nidulans